a 5'-end triphospho-guanosine-ribonucleotide-snRNA (cpd42848) in ModelSEED biochemistry

Formed in:
- O2 + 2-Oxoglutarate + a 5'-end methyltriphosphate-guanosine-ribonucleotide-snRNA <=> CO2 + Succinate + Formaldehyde + H+ + a 5'-end triphospho-guanosine-ribonucleotide-snRNA (rxn54550)
Consumed in:
- S-Adenosyl-L-methionine + a 5'-end triphospho-guanosine-ribonucleotide-snRNA <=> S-Adenosyl-homocysteine + a 5'-end methyltriphosphate-guanosine-ribonucleotide-snRNA (rxn54549)